LPS O-antigen biosynthesis in Xanthomonas campestris pv. campestris (strain B100)

Class: Bacterial outer membrane biogenesis

Member: dTDP-glucose 4,6-dehydratase, gene rfbB (xcc-b100_3734), UniProt B0RVL0, EC 4.2.1.46
  dTDP-alpha-D-glucose = dTDP-4-dehydro-6-deoxy-alpha-D-glucose + H2O [RHEA:17221]
  Cofactors: NAD(+)
  Function: Catalyzes the dehydration of dTDP-D-glucose to form dTDP-6-deoxy-D-xylo-4-hexulose via a three-step process involving oxidation, dehydration and reduction.
  Evidence for the pathway: by similarity
Member: Glucose-1-phosphate thymidylyltransferase, gene rmlA (xcc-b100_3733), UniProt B0RVK9, EC 2.7.7.24
  dTTP + alpha-D-glucose 1-phosphate + H(+) = dTDP-alpha-D-glucose + diphosphate [RHEA:15225]
  Cofactors: Mg(2+)
